4-nerolidylcatechol
Homo sapiens, Comparative Toxicogenomics Database, MeSH C110583

4-nerolidylcatechol results in increased cleavage of protein:
- BAX, BID, CASP3, CASP9 (PMID 22372875)
- PARP1 (PMID 32334110)

4-nerolidylcatechol results in increased expression of protein:
- MCL1, PMAIP1, TP53 (PMID 22372875)

4-nerolidylcatechol results in decreased expression of mRNA:
- MMP14, MMP2 (PMID 32334110)

4-nerolidylcatechol results in increased phosphorylation of protein:
- H2AX (PMID 22372875)

Interactions in context:
- 1,2-Dihydroxybenzene-3,5-Disulfonic Acid Disodium Salt inhibits the reaction [4-nerolidylcatechol results in increased cleavage of CASP3 protein] (PMID 22372875)
- 1,2-Dihydroxybenzene-3,5-Disulfonic Acid Disodium Salt inhibits the reaction [4-nerolidylcatechol results in increased cleavage of CASP9 protein] (PMID 22372875)
- 1,2-Dihydroxybenzene-3,5-Disulfonic Acid Disodium Salt inhibits the reaction [4-nerolidylcatechol results in increased expression of PMAIP1 protein] (PMID 22372875)

Effects on cell and tissue processes:
- 4-nerolidylcatechol results in increased apoptotic process, in Melanocytes, Cell Line, Tumor (PMID 30550954)
- 4-nerolidylcatechol results in increased C-5 methylation of cytosine, in Melanocytes, Cell Line, Tumor (PMID 22372875)
- 4-nerolidylcatechol results in increased cell death, in Melanocytes, Cell Line, Tumor (PMID 30550954)
- DDIT3 protein affects the reaction [4-nerolidylcatechol results in increased cell death], in Melanocytes, Cell Line, Tumor (PMID 30550954)
- 4-nerolidylcatechol results in decreased cell population proliferation, in Melanocytes, Cell Line, Tumor (PMID 30550954)
- [4-nerolidylcatechol co-treated with Vemurafenib co-treated with trametinib] results in decreased cellular metabolic process, in Melanocytes, Cell Line, Tumor (PMID 30550954)
- 4-nerolidylcatechol results in decreased cellular metabolic process, in Melanocytes, Cell Line, Tumor (PMID 22372875, 30550954)
- benzyloxycarbonylvalyl-alanyl-aspartyl fluoromethyl ketone inhibits the reaction [4-nerolidylcatechol results in decreased cellular metabolic process], in Melanocytes, Cell Line, Tumor (PMID 22372875)
- PMAIP1 protein affects the reaction [4-nerolidylcatechol results in decreased cellular metabolic process], in Melanocytes, Cell Line, Tumor (PMID 22372875)
- [4-nerolidylcatechol co-treated with Vemurafenib co-treated with trametinib] results in decreased cellular response to chemical stimulus, in Melanocytes, Cell Line, Tumor (PMID 30550954)
- [4-nerolidylcatechol co-treated with Vemurafenib] results in decreased cellular response to chemical stimulus, in Melanocytes, Cell Line, Tumor (PMID 30550954)
- 4-nerolidylcatechol results in increased cellular response to DNA damage stimulus, in Melanocytes, Cell Line, Tumor (PMID 22372875)
- 4-nerolidylcatechol results in increased necrotic cell death, in Melanocytes, Cell Line, Tumor (PMID 30550954)
- 4-nerolidylcatechol results in increased protein ubiquitination, in Melanocytes, Cell Line, Tumor (PMID 22372875)
- 4-nerolidylcatechol affects reactive oxygen species metabolic process, in Melanocytes, Cell Line, Tumor (PMID 22372875)
- [4-nerolidylcatechol affects reactive oxygen species metabolic process] which results in increased abundance of Reactive Oxygen Species, in Melanocytes, Cell Line, Tumor (PMID 22372875)
- 4-nerolidylcatechol affects regulation of mitochondrial membrane potential, in Melanocytes, Cell Line, Tumor (PMID 22372875)
- 4-nerolidylcatechol results in increased superoxide anion generation, in Melanocytes, Cell Line, Tumor (PMID 22372875)
